malK to malR operon
Bacillus subtilis 168, SubtiWiki

Genes in order:
1. malK (BSU_31520): two-component sensor kinase
2. malR (BSU_31530): two-component response regulator
